arpin
KEGG ortholog K27922
Symbol: ARPIN

## Functional classification
* KEGG Orthology (KO) > Brite Hierarchies > Protein families: signaling and cellular processes > Cytoskeleton proteins
* Cytoskeleton proteins > Eukaryotic cytoskeleton proteins > Actin filaments / Microfilaments > Actin-binding proteins > Others

## Genes in model organisms
* Homo sapiens (human): ARPIN-AP3S2, ARPIN
* Mus musculus (house mouse): Arpin
* Rattus norvegicus (rat): Arpin
* Danio rerio (zebrafish): arpin

## References
* Dang I et al. Inhibitory signalling to the Arp2/3 complex steers cell migration. Nature 503:281-4 (2013) doi:10.1038/nature12611
